Organism: Homo sapiens

Receptors in cell-cell communication lists:
- AR (Androgen receptor): listed by MetaLinksDB; metabolite binding; score 483
- ESR1 (Estrogen receptor): listed by MetaLinksDB; metabolite binding; score 383
- ESR2 (Estrogen receptor beta): listed by MetaLinksDB; metabolite binding; score 212
- ESRRA (Steroid hormone receptor ERR1): listed by MetaLinksDB; metabolite binding; score 212
- ESRRB (Steroid hormone receptor ERR2): listed by MetaLinksDB; metabolite binding; score 212
- ESRRG (Estrogen-related receptor gamma): listed by MetaLinksDB; metabolite binding; score 212
- NR0B1 (Nuclear receptor subfamily 0 group B member 1): listed by MetaLinksDB; metabolite binding; score 212
- NR0B2 (Nuclear receptor subfamily 0 group B member 2): listed by MetaLinksDB; metabolite binding; score 212
- NR1H2 (Oxysterols receptor LXR-beta): listed by MetaLinksDB; metabolite binding; score 212
- NR1H3 (Oxysterols receptor LXR-alpha): listed by MetaLinksDB; metabolite binding; score 212
- NR1H4 (Bile acid receptor): listed by MetaLinksDB; metabolite binding; score 212
- NR1I2 (Nuclear receptor subfamily 1 group I member 2): listed by MetaLinksDB; metabolite binding; score 351
- NR1I3 (Nuclear receptor subfamily 1 group I member 3): listed by MetaLinksDB; metabolite binding; score 291
- NR2C1 (Nuclear receptor subfamily 2 group C member 1): listed by MetaLinksDB; metabolite binding; score 212
- NR2C2 (Nuclear receptor subfamily 2 group C member 2): listed by MetaLinksDB; metabolite binding; score 212
- NR2E1 (Nuclear receptor subfamily 2 group E member 1): listed by MetaLinksDB; metabolite binding; score 212
- NR2F1 (COUP transcription factor 1): listed by MetaLinksDB; metabolite binding; score 212
- NR2F2 (COUP transcription factor 2): listed by MetaLinksDB; metabolite binding; score 212
- NR2F6 (Nuclear receptor subfamily 2 group F member 6): listed by MetaLinksDB; metabolite binding; score 212
- NR3C1 (Glucocorticoid receptor): listed by MetaLinksDB; metabolite binding; score 212
- NR3C2 (Mineralocorticoid receptor): listed by MetaLinksDB; metabolite binding; score 212
- NR6A1 (Nuclear receptor subfamily 6 group A member 1): listed by MetaLinksDB; metabolite binding; score 212
- PGR (Progesterone receptor): listed by MetaLinksDB; metabolite binding; score 212
- PPARD (Peroxisome proliferator-activated receptor delta): listed by MetaLinksDB; metabolite binding; score 212
- PPARG (Peroxisome proliferator-activated receptor gamma): listed by MetaLinksDB; metabolite binding; score 212
- RARA (Retinoic acid receptor alpha): listed by MetaLinksDB; metabolite binding; score 212
- RARB (Retinoic acid receptor beta): listed by MetaLinksDB; metabolite binding; score 212
- RARG (Retinoic acid receptor gamma): listed by MetaLinksDB; metabolite binding; score 212
- RXRA (Retinoic acid receptor RXR-alpha): listed by MetaLinksDB; metabolite binding; score 212
- RXRB (Retinoic acid receptor RXR-beta): listed by MetaLinksDB; metabolite binding; score 212
- RXRG (Retinoic acid receptor RXR-gamma): listed by MetaLinksDB; metabolite binding; score 212
- THRA (Thyroid hormone receptor alpha): listed by MetaLinksDB; metabolite binding; score 212
- THRB (Thyroid hormone receptor beta): listed by MetaLinksDB; metabolite binding; score 212
- VDR (Vitamin D3 receptor): listed by MetaLinksDB; metabolite binding; score 212

Ligand: 5b-Dihydrotestosterone